Caption: Depiction of the intrinsic, extrinsic, and fibrinolysis pathways in green, blue, and yellow, respectively. The involved coagulation factors for each pathway are shown. Regulatory proteins and their target molecules are shown in red.
Paper: Investigation of the Molecular Mechanism of Coagulopathy in Severe and Critical Patients With COVID-19. Daniel Elieh Ali Komi, et al. Front Immunol. 2021;12:762782. PMC8716500, F1
Pathway figure: Investigation of the Molecular Mechanism of Coagulopathy in Severe and Critical Patients With COVID-19
